Organism: Arabidopsis thaliana
Source: AraCyc PMN 17

Reaction steps:
1. D-glucopyranose 6-phosphate => 1D-myo-inositol 3-monophosphate (EC 5.5.1.4)
   enzyme: Ins(3)P1 synthase, encoded by AT2G22240
   enzyme: inositol-3-phosphate synthase, encoded by AT5G10170
   enzyme: inositol-1-phosphate synthase, encoded by AT4G39800
2. 1D-myo-inositol 3-monophosphate + H2O => myo-inositol + phosphate (EC 3.1.3.25)
   enzyme: inositol-1(or 4)-monophosphatase, encoded by AT1G31190
   enzyme: myo-inositol 3-phosphate monophosphatase, encoded by HISN7 (AT4G39120); located in chloroplast; evidence: PMID 19339506, 20023146. Note: HISN7/IMPL2 encodes a mulitfunctional enzyme that is involved in histidine biosynthesis. Its ability to dephosphorylate histidinol-phosphaste was demonstrated through functional complementation of a Streptomyces coelicolor hisN mutant [PMID 20023146]. A conserved glycine residue, Gly195, is required for this activity [PMID 20023146]. In addition, loss of this gene caused embryonic lethality in homozygous mutants that could be partially overcome through exogenous supplementation of histidine indicating that no other genes are functionally redundant with HISN7/IMPL2, at least in the developing embryo [PMID 20023146]. Recombinant HISN7/IMPL2 protein has also been shown to accept L-galactose 1-phosphate, D-myo-inositol 3-phosphate and D-myo-inositol 1-phosphate as good substrates for desphosphorylation [PMID 19339506]. However, an in vivo role for HISN7/IMPL2 in myo-inositol and ascorbate metabolism has not yet been demonstrated [PMID 20023146]. Expression studies show that this gene is expressed throughout the plant across multiple developmental stages. The lowest level of expression is reported in the pollen. A similar expression pattern has been observed for other genes in the histidine biosynthetic pathway [PMID 20023146]. In addition, like other participants in the pathway, this enzyme is localized in the chloroplast [PMID 20023146].
   enzyme: inositol-1(or 4)-monophosphatase, encoded by VTC4 (AT3G02870); evidence: PMID 15550539, 16595667, 19339506. Note: The enzyme was partially purified from Arabidopsis shoots. The enzyme has an absolute dependency on Mg2+. The corresponding gene was identified to be AT3G02870. Mutant plants show a 50% reduction of total ascorbate concentration. Recombinant VTC4 (At3g02870) was shown a multi-functional enzyme. In addition to L-galactose 1-phosphate, both D-myo-inositol 3-phosphate and D-myo-inositol 1-phosphate are also good substrates of the recombinant protein [PMID 19339506].

Genes (6): MIPS2, MIPS3, MIPS1, IMPL1, IMPL2, VTC4

This is the pathway myo-inositol biosynthesis

Identifier: PWY-2301
Pathway class: Cyclitol Biosynthesis
Linked pathways: myo-inositol -> 3-phosphoinositide biosynthesis -> D-myo-inositol (1,4,5)-trisphosphate biosynthesis
References: PMID 14550537, 12220406, 11544359, 10889206, 1848220

Summary:
Supporting evidence for this pathway in Arabidopsis thaliana col: This pathway is on the list of Common Viridiplantae Pathways (CVP) generated for the COMET project, which includes pathways that are thought to be present in all or most Viridiplantae species including algae. All UPP pathways are automatically imported into databases regardless of Pathologic predictions. Summary from MetaCyc: Inositol is the generic name for 1,2,3,4,5,6-cyclohexanehexol. Epimerization of the six hydroxyl groups results in nine stereoisomers. myo-Inositol is the physiologically most common tereoisomer and is abundantly (but not universally) distributed throughout much of the biological system. myo-Inositol is an essential polyol in eukaryotes, where its phospholipid derivative phosphatidylinositol (PI) is an important constituent of phospholipid membranes. PI is also cleaved by phospholipase C to generate inositol phosphate (IP) and diacyglycerol, both of which are central cell signalling molecules. In prokaryotes inositol is not as widely spread as in eukaryotes. While it is commonly found in archaea, where its derivatives serve an important role in osmotic protection at high temperatures [PMID 12220406], it is absent (or present in very low amounts) from most eubacteria, with the exception of the Actinomycetales group, which includes the streptomycetes, corynebacteria and mycobacteria. In these organisms a phosphorylated inositol is an intermediate in the synthesis of a major thiol called mycothiol [PMID 11544359]. Mycothiol is important in maintaining the redox balance in the cell, in protection from oxidative stress, and in cysteine storage. In addition, the corynebacteria and mycobacteria produce several cell wall lipoglycans from PI. In these compounds the lipid moieties which are attached to the PI act as anchors in the cell envelope. PI-containing molecules have been shown to be essential for growth of the fast-growing species Mycobacterium smegmatis, as mutants lacking PI synthase are not viable [PMID 10889206]. In most other eubacteria inositol compounds (small soluble molecules or lipids) are undetected or represent very minor components. Earlier work found that various strains of Escherichia coli, Salmonella enterica and Pseudomonas sp. did not contain any PI [PMID 4552305, 844323]. Later work discovered readily measurable amounts of PI and PI synthase in Pseudomonas syringae, Pantoea agglomerans, and Ice+ strains of Escherichia coli (these are strains that promote ice-nucleation) [PMID 1848220]. However, phosphatidylinositol in these Escherichia coli strains represents less than 0.01% of total phospholipid in the cells [PMID 1848220]. In all myo-inositol-producing organisms studied to date myo-inositol is produced via dephosphorylation of L-myo-inositol 1-phosphate, which is generated from glucose 6-phosphate in a rate-limiting step by L-myo-inositol 1-phosphate synthase (MIPS).
